# Arotinolol (INN)
KEGG drug D07465

Properties:
- Formula: C15H21N3O2S3
- Exact mass: 371.0796
- Mol weight: 371.55

Efficacy:
- Antiarrhythmic, Antihypertensive, Vasodilator, Adrenergic receptor antagonist

Targets:
- ADRA1
- ADRB1
- ADRB2

Pathways of the targets:
- Calcium signaling pathway (hsa04020)
- cGMP-PKG signaling pathway (hsa04022)
- cAMP signaling pathway (hsa04024)
- Neuroactive ligand-receptor interaction (hsa04080)
- Adrenergic signaling in cardiomyocytes (hsa04261)
- Vascular smooth muscle contraction (hsa04270)

Class:
- Cardiovascular agent
- DG01466  Adrenergic receptor antagonist
- DG03180  alpha1 and beta-Adrenergic receptor antagonist
- DG01653  Antiarrhythmics
- DG01806  Class II antiarrhythmic agent
- DG03231  Antihypertensive
- DG03180  alpha1 and beta-Adrenergic receptor antagonist

Classification:
- Drug groups > Cardiovascular agent > DG01466  Adrenergic receptor antagonist > DG03180  alpha1 and beta-Adrenergic receptor antagonist > DG01303  Arotinolol
- Drug groups > Cardiovascular agent > DG01653  Antiarrhythmics > DG01806  Class II antiarrhythmic agent > DG01303  Arotinolol
- Drug groups > Cardiovascular agent > DG03231  Antihypertensive > DG03180  alpha1 and beta-Adrenergic receptor antagonist > DG01303  Arotinolol
- Target-based classification of drugs > G Protein-coupled receptors > Rhodopsin family > Adrenaline > ADRA1
- Target-based classification of drugs > G Protein-coupled receptors > Rhodopsin family > Adrenaline > ADRB1
- Target-based classification of drugs > G Protein-coupled receptors > Rhodopsin family > Adrenaline > ADRB2

Comment:
- Chemical structure group: DG01303
- Product (DG01303): D01830<JP>

Cross-references:
- CAS: 68377-92-4
- PubChem: 51091795
- LigandBox: D07465
- NIKKAJI: J252.818E
